Relations of Homo sapiens AMOTL2 in PhosphoSitePlus, through Pathway Commons

AMOTL2 has its phosphorylation controlled by FGFR1 [PMID 20562096, 21937427]; LATS2 [PMID 22617229, 24225952, 24670416, 32645325]; MTOR [PMID 19691289, 20860994, 21712546, 21983960, 22424773, 22617229 and 9 more].